Sphingomyelin in Homo sapiens
Subsystem of Bordbar2011_TissueSpecific-Myocyte_MetablicNetwork (BioModels MODEL1111070002), a genome-scale metabolic model of Homo sapiens. It holds 5 reactions and 24 genes.

1. Average fatty acyl-coa, human myocyte
   ATP + Coenzyme A + 0.028 docosahexaenoate (C22:6, n-3) + 0.015 docosapentaenoate (C22:5, n-3) + 0.018 eicosapentaenoate (C20:5, n-3) + 0.011 eicosatrienoate (C20:3, n-6) + 0.119 eicosatetraenoate (C20:4, n-6) + 0.224 hexadecanoate (n-C16:0) + 0.008 hexadecenoate (C16:1, n-7) + 0.003 heptadecanoate (C17:0) + 0.137 octadecanoate (n-C18:0) + 0.106 octadecenoate (C18:1, n-9) + 0.007 octadecatrienoate (C18:3, n-3) + 0.312 octadecadienoate (C18:2, n-6) + 0.002 pentadecanoate (C15:0) + 0.01 tetradecanoate (C14:0) ⇌ AMP + 0.001 Averaged fatty acyl CoA, human myocyte + Diphosphate  (cytoplasm)
   Genes: NM_015256.2 or NM_004457.3 or NM_203379.1 or NM_022977.1 or NM_001009185.1 or NM_004458.1 or NM_016234.3 or NM_001995.2 or NM_203372.1 or NM_203380.1

2. Ceramide synthase, myocyte
   0.001 Averaged fatty acyl CoA, human myocyte + Sphinganine → Coenzyme A + 0.001 dihydroceramide, Human Myocyte + H+  (cytoplasm)
   Genes: NM_147190.1 or NM_024552.1 or NM_198207.1 or NM_022075.2 or NM_178842.2 or NM_203463.1 or NM_021267.2 or NM_181746.1

3. Dihydroceramide desaturase, myocyte
   0.001 dihydroceramide, Human Myocyte + H+ + Nicotinamide adenine dinucleotide phosphate - reduced + O2 → 0.001 ceramide, Human Myocyte + 2 H2O + Nicotinamide adenine dinucleotide phosphate  (cytoplasm)
   Genes: NM_206918.1 or NM_144780.1 or NM_003676.2

4. Ceramide cholinephosphotransferase, human myocyte
   CDPcholine + 0.001 ceramide, Human Myocyte → CMP + 0.001 Sphingomyeline, human myocyte  (cytoplasm)

5. serine C-palmitoyltransferase, EC 2.3.1.50
   H+ + Palmitoyl-CoA (n-C16:0CoA) + L-Serine → 3-Dehydrosphinganine + CO2 + Coenzyme A  (cytoplasm)
   Genes: (NM_004863.2 and NM_006415.2) or (NM_004863.2 and NM_178324.1)